A KEGG ortholog group

Pathways
* Calcium signaling pathway (map04020)
* IgSF CAM signaling (map04517)
* Neurotrophin signaling pathway (map04722)
* Central carbon metabolism in cancer (map05230)

Diseases
* Neuroblastoma (H00043)
* Salivary gland cancer (H01508)

Functional classification
* KEGG Orthology (KO) > Brite Hierarchies > Protein families: metabolism > Protein kinases
* Enzymes > 2. Transferases > 2.7  Transferring phosphorus-containing groups > 2.7.10  Protein-tyrosine kinases > 2.7.10.1  receptor protein-tyrosine kinase
* Protein kinases > Receptor tyrosine kinases (RTK) > TRK family [OT]

This ortholog is neurotrophic tyrosine kinase, receptor type 3.
KEGG ortholog K05101
Symbol: NTRK3, TRKC
EC: 2.7.10.1

Genes in model organisms
* Homo sapiens (human): NTRK3
* Mus musculus (house mouse): Ntrk3
* Rattus norvegicus (rat): Ntrk3
* Danio rerio (zebrafish): ntrk3a, ntrk3b

References
* Valenzuela DM et al. Alternative forms of rat TrkC with different functional capabilities. Neuron 10:963-74 (1993) PMID:8494647
* Otnaess MK et al. Evidence for a possible association of neurotrophin receptor (NTRK-3) gene polymorphisms with hippocampal function and schizophrenia. Neurobiol Dis 34:518-24 (2009) doi:10.1016/j.nbd.2009.03.011
